Pathway figure: Environment Matters: Microglia Function and Dysfunction in a Changing World
Paper: Environment Matters: Microglia Function and Dysfunction in a Changing World. Richa Hanamsagar, et al. Curr Opin Neurobiol. ;47:146-155. PMC5732848, F1
Possible Homo sapiens genes, matched automatically to the figure's text: TREM2, C3, BDNF, IGF1, NGF

Caption: Microglia, the primary immune and cytokine-producing cells of the central nervous system (CNS), are also critical for normal brain development via (A) the phagocytosis of extraneous synapses using the complement pathway; (B) releasing factors such as BDNF and IL1β critical for synapse formation during learning and memory; (C) phagocytosis of neural progenitor cells (NPCs) via the TREM2 and DAP12/CD11b pathway; (D) assisting in neuronal differentiation via the release of insulin-like growth factor-1 (IGF-1); (E) Neuronal patterning and wiring using Cx3cr1 signaling; (F) supporting neuronal growth and survival by releasing trophic factors; and (G) inducing programmed cell death via nerve growth factor (NGF), CD11b integrin DAP12 immunoreceptor. Diverse environmental challenges with known (solid lightning bolts) or suspected (dotted lightning bolts) impacts on microglial development are depicted in red text. Refer to for additional references.
